Pathway figure: Aberrantly methylated-differentially genes and pathways among Iranian patients with colorectal cancer
Paper: Aberrantly methylated-differentially genes and pathways among Iranian patients with colorectal cancer. Mahla Ghorbani, et al. Cancer Cell Int. 2021;21:346. PMC8255023, F4
Possible Homo sapiens genes, matched automatically to the figure's text: NOTUM, SOST, LRP6, LRP5, BAMBI, STOM, INVS, APC, RHOA, SKP1, SMAD3, NLK

Caption: Wnt signaling pathway and matching genes in network. Our founded genes are marked by a bold box in the pathway
